L-arabinose degradation via L-ribulose in Escherichia coli O127:H6 (strain E2348/69 / EPEC)

Class: Carbohydrate degradation

Sub-pathway: D-xylulose 5-phosphate from L-arabinose (bacterial route)
Step 1 of 3: L-arabinose isomerase, gene araA (E2348C_0063), UniProt B7UIA8, EC 5.3.1.4
  beta-L-arabinopyranose = L-ribulose [RHEA:14821]
  Cofactors: Mn(2+)
  Evidence for the pathway: by sequence model
Step 2 of 3: Ribulokinase, gene araB (E2348C_0064), UniProt B7UIA9, EC 2.7.1.16
  D-ribulose + ATP = D-ribulose 5-phosphate + ADP + H(+) [RHEA:17601]
  L-ribulose + ATP = L-ribulose 5-phosphate + ADP + H(+) [RHEA:22072]
  Evidence for the pathway: by sequence model
